One subsystem of Corynebacterium tuberculostearicum strain DSM 44922 (BioModels MODEL2407310001), a genome-scale metabolic model of Corynebacterium tuberculostearicum: 446 reactions and 172 genes (part 1 of 4).
The model assigns no subsystems; reactions are grouped by the KEGG pathway of their KEGG reaction, so a group may be only a fragment of its pathway.

1. 1,2 diacylglycerol transport via flipping (periplasm to cytoplasm, n-C14:0)
   1,2-Diacyl-sn-glycerol (ditetradecanoyl, n-C14:0) [periplasm] -> 1,2-Diacyl-sn-glycerol (ditetradecanoyl, n-C14:0) [cytosol]
   MetaNetX MNXR94676

2. 1,2 diacylglycerol transport via flipping (periplasm to cytoplasm, n-C14:1)
   1,2-Diacyl-sn-glycerol (ditetradec-7-enoyl, n-C14:1) [periplasm] -> 1,2-Diacyl-sn-glycerol (ditetradec-7-enoyl, n-C14:1) [cytosol]
   MetaNetX MNXR94677

3. 1,2 diacylglycerol transport via flipping (periplasm to cytoplasm, n-C16:0)
   1,2-Diacyl-sn-glycerol (dihexadecanoyl, n-C16:0) [periplasm] -> 1,2-Diacyl-sn-glycerol (dihexadecanoyl, n-C16:0) [cytosol]
   MetaNetX MNXR94678

4. 1,2 diacylglycerol transport via flipping (periplasm to cytoplasm, n-C18:0)
   1,2-Diacyl-sn-glycerol (dioctadecanoyl, n-C18:0) [periplasm] -> 1,2-Diacyl-sn-glycerol (dioctadecanoyl, n-C18:0) [cytosol]
   MetaNetX MNXR94680

5. 1,2 diacylglycerol transport via flipping (periplasm to cytoplasm, n-C18:1)
   1,2-Diacyl-sn-glycerol (dioctadec-11-enoyl, n-C18:1) [periplasm] -> 1,2-Diacyl-sn-glycerol (dioctadec-11-enoyl, n-C18:1) [cytosol]
   MetaNetX MNXR94681

6. S-Propane-1,2-diol facilitated transport
   (S)-Propane-1,2-diol [extracellular space] <-> (S)-Propane-1,2-diol [cytosol]
   MetaNetX MNXR94684

7. 2-Acyl-sn-glycero-3-phosphoethanolamine (n-C12:0) transporter via facilitated diffusion (periplasm)
   2-Acyl-sn-glycero-3-phosphoethanolamine (n-C12:0) [periplasm] -> 2-Acyl-sn-glycero-3-phosphoethanolamine (n-C12:0) [cytosol]
   MetaNetX MNXR94750

8. 2-Acyl-sn-glycero-3-phosphoethanolamine (n-C14:1) transporter via facilitated diffusion (periplasm)
   2-Acyl-sn-glycero-3-phosphoethanolamine (n-C14:1) [periplasm] -> 2-Acyl-sn-glycero-3-phosphoethanolamine (n-C14:1) [cytosol]
   MetaNetX MNXR94752

9. 2-Acyl-sn-glycero-3-phosphoethanolamine (n-C16:0) transporter via facilitated diffusion (periplasm)
   2-Acyl-sn-glycero-3-phosphoethanolamine (n-C16:0) [periplasm] -> 2-Acyl-sn-glycero-3-phosphoethanolamine (n-C16:0) [cytosol]
   MetaNetX MNXR94753

10. 2-Acyl-sn-glycero-3-phosphoethanolamine (n-C16:1) transporter via facilitated diffusion (periplasm)
   2-Acyl-sn-glycero-3-phosphoethanolamine (n-C16:1) [periplasm] -> 2-Acyl-sn-glycero-3-phosphoethanolamine (n-C16:1) [cytosol]
   MetaNetX MNXR94754

11. 2-Acyl-sn-glycero-3-phosphoglycerol (n-C14:0) transporter via facilitated diffusion (periplasm)
   2-Acyl-sn-glycero-3-phosphoglycerol (n-C14:0) [periplasm] -> 2-Acyl-sn-glycero-3-phosphoglycerol (n-C14:0) [cytosol]
   MetaNetX MNXR94765

12. 2-Acyl-sn-glycero-3-phosphoglycerol (n-C18:0) transporter via facilitated diffusion (periplasm)
   2-Acyl-sn-glycero-3-phosphoglycerol (n-C18:0) [periplasm] -> 2-Acyl-sn-glycero-3-phosphoglycerol (n-C18:0) [cytosol]
   MetaNetX MNXR94769

13. 3-methylbutanoic acid transport via diffusion (extracellular to periplasm)
   3-Methylbutanoic acid [extracellular space] <-> 3-Methylbutanoic acid [periplasm]
   MetaNetX MNXR94918

14. H+/Isovalerate symport (periplasm)
   3-Methylbutanoic acid [periplasm] + H+ [periplasm] -> 3-Methylbutanoic acid [cytosol] + H+ [cytosol]
   Genes: WP_179386201.1
   MetaNetX MNXR94916

15. Na+/Isovalerate symport (periplasm)
   3-Methylbutanoic acid [periplasm] + Sodium [periplasm] -> 3-Methylbutanoic acid [cytosol] + Sodium [cytosol]
   Genes: WP_179386201.1
   MetaNetX MNXR94917

16. MNXR68734
   4-Hydroxy-benzyl alcohol [extracellular space] <-> 4-Hydroxy-benzyl alcohol [cytosol]

17. 5-Dehydro-D-gluconate transport via diffusion (extracellular to periplasm)
   5-Dehydro-D-gluconate [extracellular space] <-> 5-Dehydro-D-gluconate [periplasm]
   MetaNetX MNXR95067

18. 5-Dehydro-D-gluconate transport via proton symport, reversible (periplasm)
   5-Dehydro-D-gluconate [periplasm] + H+ [periplasm] -> 5-Dehydro-D-gluconate [cytosol] + H+ [cytosol]
   Genes: WP_179387488.1
   Rhea 28819, 28820; MetaNetX MNXR95066

19. ABG4t2
   4-aminobenzoate-glutamate [extracellular space] + H+ [extracellular space] -> 4-aminobenzoate-glutamate [cytosol] + H+ [cytosol]
   Genes: WP_179387629.1

20. Acetaldehyde reversible transport
   Acetaldehyde [extracellular space] <-> Acetaldehyde [cytosol]
   Genes: none (spontaneous)
   MetaNetX MNXR95212

21. Acetaldehyde reversible transport (periplasm)
   Acetaldehyde [periplasm] <-> Acetaldehyde [cytosol]
   Genes: none (spontaneous)
   MetaNetX MNXR95212

22. N-Acetyl-D-glucosamine transport via PEP:Pyr PTS
   N-Acetyl-D-glucosamine [extracellular space] + Phosphoenolpyruvate [cytosol] -> N-Acetyl-D-glucosamine 6-phosphate [cytosol] + Pyruvate [cytosol]
   Genes: WP_179386446.1 or (WP_005325102.1 and WP_179386612.1)
   MetaNetX MNXR95253

23. Transport of N-Acetyl-L-Glutamate, Diffusion
   N-Acetyl-L-glutamate [cytosol] <-> N-Acetyl-L-glutamate [extracellular space]

24. ACYSBMNt
   Acetyl-cystine-bimane [cytosol] <-> Acetyl-cystine-bimane [extracellular space]
   MetaNetX MNXR95428

25. Dipeptide transport via ABC system ala-gln
   Ala-Gln [extracellular space] + ATP [cytosol] + H2O [cytosol] -> ADP [cytosol] + Ala-Gln [cytosol] + H+ [cytosol] + Phosphate [cytosol]
   Genes: WP_179386885.1

26. Dipeptide transport via ABC system ala-gly
   L-alanylglycine [extracellular space] + ATP [cytosol] + H2O [cytosol] -> ADP [cytosol] + L-alanylglycine [cytosol] + H+ [cytosol] + Phosphate [cytosol]
   Genes: WP_179386885.1

27. L Alaninylhistidine transport via diffusion  extracellular to periplasm
   L alaninylhistidine [extracellular space] <-> L alaninylhistidine [periplasm]

28. L Alaninylhistidine  Ala His  transport via ABC system  periplasm
   L alaninylhistidine [periplasm] + ATP [cytosol] + H2O [cytosol] -> ADP [cytosol] + L alaninylhistidine [cytosol] + H+ [cytosol] + Phosphate [cytosol]
   Genes: WP_179386848.1 and WP_179386849.1

29. Dipeptide transport via ABC system ala-his
   Ala-His [extracellular space] + ATP [cytosol] + H2O [cytosol] -> ADP [cytosol] + Ala-His [cytosol] + H+ [cytosol] + Phosphate [cytosol]
   Genes: WP_179386885.1

30. Dipeptide transport via ABC system ala-leu
   Ala-Leu [extracellular space] + ATP [cytosol] + H2O [cytosol] -> ADP [cytosol] + Ala-Leu [cytosol] + H+ [cytosol] + Phosphate [cytosol]
   Genes: WP_179386885.1

31. L Alaninylleucine transport via diffusion  extracellular to periplasm
   L alaninylleucine [extracellular space] <-> L alaninylleucine [periplasm]

32. L Alaninylleucine  Ala Leu  transport via ABC system  periplasm
   L alaninylleucine [periplasm] + ATP [cytosol] + H2O [cytosol] -> ADP [cytosol] + L alaninylleucine [cytosol] + H+ [cytosol] + Phosphate [cytosol]
   Genes: WP_179386848.1 and WP_179386849.1

33. L Alaninylthreonine transport via diffusion  extracellular to periplasm
   L alaninylthreonine [extracellular space] <-> L alaninylthreonine [periplasm]

34. L Alaninylthreonine  Ala thr  transport via ABC system  periplasm
   L alaninylthreonine [periplasm] + ATP [cytosol] + H2O [cytosol] -> ADP [cytosol] + L alaninylthreonine [cytosol] + H+ [cytosol] + Phosphate [cytosol]
   Genes: WP_179386848.1 and WP_179386849.1

35. Dipeptide transport via ABC system ala-thr
   Ala-L-Thr-L [extracellular space] + ATP [cytosol] + H2O [cytosol] -> ADP [cytosol] + Ala-L-Thr-L [cytosol] + H+ [cytosol] + Phosphate [cytosol]
   Genes: WP_179386885.1

36. L Alaninyltryptophan transport via diffusion  extracellular to periplasm
   L alaninyltryptophan [extracellular space] <-> L alaninyltryptophan [periplasm]

37. L Alaninyltryptophan  Ala Trp  transport via ABC system  periplasm
   L alaninyltryptophan [periplasm] + ATP [cytosol] + H2O [cytosol] -> ADP [cytosol] + L alaninyltryptophan [cytosol] + H+ [cytosol] + Phosphate [cytosol]
   Genes: WP_179386848.1 and WP_179386849.1

38. L-alanine transport via ABC system
   L-Alanine [extracellular space] + ATP [cytosol] + H2O [cytosol] -> ADP [cytosol] + L-Alanine [cytosol] + H+ [cytosol] + Phosphate [cytosol]
   Genes: WP_005323288.1 or WP_179387560.1
   MetaNetX MNXR95703

39. L alanine reversible transport via proton symport
   L-Alanine [extracellular space] + H+ [extracellular space] -> L-Alanine [cytosol] + H+ [cytosol]
   Genes: WP_179386672.1 or WP_179386904.1
   Rhea 29443, 29444; MetaNetX MNXR95704

40. Alanine-Sodium symporter
   L-Alanine [extracellular space] + Sodium [extracellular space] -> L-Alanine [cytosol] + Sodium [cytosol]
   Genes: WP_179386672.1 or I6I74_RS03105
   Rhea 29283, 29284; MetaNetX MNXR95692

41. ARBT6Pt
   Arbutin 6-phosphate [extracellular space] <-> Arbutin 6-phosphate [cytosol]

42. Arbutin transport via PEPPyr PTS
   Arbutin [extracellular space] + Phosphoenolpyruvate [cytosol] -> Arbutin 6-phosphate [cytosol] + Pyruvate [cytosol]
   Genes: WP_005325102.1 and WP_179386612.1
   Rhea 34943, 34944; MetaNetX MNXR95932

43. L-arginine transport via ABC system, EC 3.6.3.21
   L-Arginine [extracellular space] + ATP [cytosol] + H2O [cytosol] -> ADP [cytosol] + L-Arginine [cytosol] + H+ [cytosol] + Phosphate [cytosol]
   Genes: WP_005323288.1 or WP_179387560.1
   Rhea 29879, 29880; MetaNetX MNXR95952

44. Arginine/ornithine antiporter (periplasm)
   L-Arginine [periplasm] + Ornithine [cytosol] <-> L-Arginine [cytosol] + Ornithine [periplasm]
   Genes: WP_179386277.1
   Rhea 34991, 34992; MetaNetX MNXR95946

45. Ornithine transport via ABC system (periplasm), EC 3.6.3.21
   ATP [cytosol] + H2O [cytosol] + Ornithine [periplasm] -> ADP [cytosol] + H+ [cytosol] + Ornithine [cytosol] + Phosphate [cytosol]
   Genes: WP_179387560.1
   Rhea 29883, 29884; MetaNetX MNXR102222

46. Putrescine/ornithine antiporter
   Ornithine [cytosol] + Putrescine [extracellular space] <-> Ornithine [extracellular space] + Putrescine [cytosol]
   Rhea 28827, 28828; MetaNetX MNXR103336

47. L-arginine transport via diffusion (extracellular to periplasm)
   L-Arginine [extracellular space] <-> L-Arginine [periplasm]
   Rhea 32143, 32144; MetaNetX MNXR95951

48. L-arginine transport via ABC system (periplasm), EC 3.6.3.21
   L-Arginine [periplasm] + ATP [cytosol] + H2O [cytosol] -> ADP [cytosol] + L-Arginine [cytosol] + H+ [cytosol] + Phosphate [cytosol]
   Genes: WP_179386517.1 or WP_179387560.1 or (WP_005323288.1 and WP_179387560.1)
   Rhea 29879, 29880; MetaNetX MNXR95952

49. L-asparagine transport via ABC system
   L-Asparagine [extracellular space] + ATP [cytosol] + H2O [cytosol] -> ADP [cytosol] + L-Asparagine [cytosol] + H+ [cytosol] + Phosphate [cytosol]
   Genes: WP_005323288.1 or WP_179387560.1
   MetaNetX MNXR96065

50. L asparagine reversible transport via proton symport
   L-Asparagine [extracellular space] + H+ [extracellular space] -> L-Asparagine [cytosol] + H+ [cytosol]
   Genes: WP_179386462.1
   MetaNetX MNXR96066

51. L-asparagine transport via diffusion (extracellular to periplasm)
   L-Asparagine [extracellular space] <-> L-Asparagine [periplasm]
   MetaNetX MNXR96069

52. L-asparagine reversible transport via proton symport (periplasm)
   L-Asparagine [periplasm] + H+ [periplasm] -> L-Asparagine [cytosol] + H+ [cytosol]
   Genes: WP_179386462.1
   MetaNetX MNXR96066

53. Arsenite transporter via sodium antiport (periplasm)
   Arsenite [cytosol] + Sodium [periplasm] -> Arsenite [periplasm] + Sodium [cytosol]
   Genes: WP_179386877.1
   MetaNetX MNXR96071

54. Arsenite transport via diffusion (extracellular to periplasm)
   Arsenite [extracellular space] <-> Arsenite [periplasm]
   MetaNetX MNXR96073

55. Arsenite transport via diffusion (extracellular to cytoplasm)
   Arsenite [cytosol] <-> Arsenite [extracellular space]

56. L-aspartate transport via ABC system, EC 3.6.3.21
   L-Aspartate [extracellular space] + ATP [cytosol] + H2O [cytosol] -> ADP [cytosol] + L-Aspartate [cytosol] + H+ [cytosol] + Phosphate [cytosol]
   Genes: WP_005323288.1 or WP_179387560.1 or (WP_005323288.1 and WP_179387560.1)
   Rhea 29039, 29040; MetaNetX MNXR96103

57. Succinate:aspartate antiporter (periplasm)
   L-Aspartate [periplasm] + Succinate [cytosol] <-> L-Aspartate [cytosol] + Succinate [periplasm]
   Genes: WP_179386474.1
   Rhea 29343, 29344; MetaNetX MNXR104611

58. Succintate transport via proton symport (3 H) (periplasm)
   3 H+ [periplasm] + Succinate [periplasm] -> 3 H+ [cytosol] + Succinate [cytosol]
   Genes: WP_179386474.1 or WP_179386511.1
   MetaNetX MNXR104621

59. Fumarate reductase / succinate dehydrogenase (irreversible) (periplasmic, membrane potential dissipating)
   2 H+ [periplasm] + Menaquinone 8 [cytosol] + Succinate [cytosol] -> Fumarate [cytosol] + 2 H+ [cytosol] + Menaquinol 8 [cytosol]
   Genes: WP_005323073.1 and WP_179387314.1
   MetaNetX MNXR99638

60. Succinate:fumarate antiporter (periplasm)
   Fumarate [periplasm] + Succinate [cytosol] <-> Fumarate [cytosol] + Succinate [periplasm]
   Genes: WP_179386474.1 or WP_179386511.1
   Rhea 29323, 29324; MetaNetX MNXR104633

61. Succinate:malate antiporter (periplasm)
   L-Malate [periplasm] + Succinate [cytosol] <-> L-Malate [cytosol] + Succinate [periplasm]
   Genes: WP_179386474.1
   Rhea 29327, 29328; MetaNetX MNXR97456

62. Succinate:D-tartrate antiporter (periplasm)
   Succinate [cytosol] + D-tartrate [periplasm] <-> Succinate [periplasm] + D-tartrate [cytosol]
   Genes: WP_179386474.1
   Rhea 34763, 34764; MetaNetX MNXR104642

63. Cytochrome oxidase bd (menaquinol-8: 2 protons) (periplasm)
   2 H+ [cytosol] + Menaquinol 8 [cytosol] + 0.5 O2 [cytosol] -> H2O [cytosol] + 2 H+ [periplasm] + Menaquinone 8 [cytosol]
   Genes: WP_179386476.1
   MetaNetX MNXR97032

64. Formate Dehydrogenase (menaquinone-8) (periplasm)
   Formate [periplasm] + 2 H+ [cytosol] + Menaquinone 8 [cytosol] -> CO2 [periplasm] + H+ [periplasm] + Menaquinol 8 [cytosol]
   Genes: WP_179386305.1 or (WP_179386304.1 and WP_179386305.1)
   MetaNetX MNXR99480

65. Formate Dehydrogenase (menaquinone-8) (periplasm), EC 1.2.2.1
   Formate [periplasm] + 2 H+ [cytosol] + Menaquinone 8 [cytosol] -> CO2 [cytosol] + H+ [periplasm] + Menaquinol 8 [cytosol]
   Genes: WP_179386304.1 and WP_179386305.1
   MetaNetX MNXR99481

66. Formate Dehydrogenase (menaquinone-8) (periplasm) 2 protons, EC 1.2.2.1
   Formate [periplasm] + 3 H+ [cytosol] + Menaquinone 8 [cytosol] -> CO2 [periplasm] + 2 H+ [periplasm] + Menaquinol 8 [cytosol]
   Genes: WP_179386304.1
   MetaNetX MNXR99482

67. L-aspartate transport via ABC system (periplasm), EC 3.6.3.21
   L-Aspartate [periplasm] + ATP [cytosol] + H2O [cytosol] -> ADP [cytosol] + L-Aspartate [cytosol] + H+ [cytosol] + Phosphate [cytosol]
   Genes: I6I74_RS04580
   Rhea 29039, 29040; MetaNetX MNXR96103

68. L-asparate transport via proton symport (3 H) (periplasm)
   L-Aspartate [periplasm] + 3 H+ [periplasm] -> L-Aspartate [cytosol] + 3 H+ [cytosol]
   Genes: WP_179386474.1 or WP_179386511.1
   MetaNetX MNXR96105

69. L-aspartate transport in via proton symport (periplasm)
   L-Aspartate [periplasm] + H+ [periplasm] -> L-Aspartate [cytosol] + H+ [cytosol]
   Genes: WP_179386302.1
   MetaNetX MNXR96106

70. L aspartate reversible transport via proton symport
   L-Aspartate [extracellular space] + H+ [extracellular space] -> L-Aspartate [cytosol] + H+ [cytosol]
   Genes: WP_179386462.1
   MetaNetX MNXR96106

71. ATP synthase (four protons for one ATP) (periplasm), EC 3.6.3.14
   ADP [cytosol] + 4 H+ [periplasm] + Phosphate [cytosol] <-> ATP [cytosol] + H2O [cytosol] + 3 H+ [cytosol]
   Genes: WP_179386375.1
   MetaNetX MNXR96136

72. Beta Alanine transport in via proton symport
   Beta-Alanine [extracellular space] + H+ [extracellular space] -> Beta-Alanine [cytosol] + H+ [cytosol]
   Genes: WP_179386322.1 or WP_179386323.1
   Rhea 29459, 29460; MetaNetX MNXR96212

73. Beta-alanine transport via diffusion (extracellular to periplasm)
   Beta-Alanine [extracellular space] <-> Beta-Alanine [periplasm]
   MetaNetX MNXR95682

74. Beta-alanine transport in via proton symport (periplasm)
   Beta-Alanine [periplasm] + H+ [periplasm] -> Beta-Alanine [cytosol] + H+ [cytosol]
   Genes: WP_179386322.1
   Rhea 29459, 29460; MetaNetX MNXR96212

75. BMNt
   Bimane [cytosol] <-> Bimane [extracellular space]
   MetaNetX MNXR96313

76. Butyrate transport via diffusion (extracellular to periplasm)
   Butyrate (n-C4:0) [extracellular space] <-> Butyrate (n-C4:0) [periplasm]
   MetaNetX MNXR96352

77. Butyrate transport via proton symport, reversible (periplasm)
   Butyrate (n-C4:0) [periplasm] + H+ [periplasm] -> Butyrate (n-C4:0) [cytosol] + H+ [cytosol]
   Genes: WP_179386201.1
   MetaNetX MNXR96353

78. Butyrate transport via sodium symport (periplasm)
   Butyrate (n-C4:0) [periplasm] + Sodium [periplasm] -> Butyrate (n-C4:0) [cytosol] + Sodium [cytosol]
   Genes: WP_179386201.1
   MetaNetX MNXR96354

79. CAt6
   Calcium [cytosol] + Sodium [extracellular space] <-> Calcium [extracellular space] + Sodium [cytosol]
   Rhea 29255, 29256; MetaNetX MNXR96460

80. L-Cysteinylglycine (Cys-Gly) transport via ABC system (periplasm)
   ATP [cytosol] + Cys Gly [periplasm] + H2O [cytosol] -> ADP [cytosol] + Cys Gly [cytosol] + H+ [cytosol] + Phosphate [cytosol]
   Genes: WP_179386847.1 or (WP_179386848.1 and WP_179386849.1)
   MetaNetX MNXR96656

81. Choline transport via ABC system
   ATP [cytosol] + Choline [extracellular space] + H2O [cytosol] -> ADP [cytosol] + Choline [cytosol] + H+ [cytosol] + Phosphate [cytosol]
   Genes: WP_179387145.1
   Rhea 38715, 38716; MetaNetX MNXR96691

82. Choline transport via proton antiport (periplasm)
   Choline [cytosol] + H+ [periplasm] -> Choline [periplasm] + H+ [cytosol]
   Genes: WP_179387339.1

83. Choline transport via ABC system (periplasm)
   ATP [cytosol] + Choline [periplasm] + H2O [cytosol] -> ADP [cytosol] + Choline [cytosol] + H+ [cytosol] + Phosphate [cytosol]
   Genes: WP_083798048.1
   Rhea 38715, 38716; MetaNetX MNXR96691

84. CMCBTFL
   Carboxymycobactin T (R=8 carbon, final carbon is carboxyl group) [cytosol] + Iron (Fe3+) [extracellular space] -> Iron(III) chelated carboxymycobactin T (R=8 carbon, final carbon is carboxyl group) [cytosol]
   Genes: WP_179387189.1 and WP_179387190.1 and WP_179387377.1
   MetaNetX MNXR96798

85. Carboxymycobactin secretion  to periplasm
   Carboxymycobactin T (R=8 carbon, final carbon is carboxyl group) [cytosol] + H+ [periplasm] -> Carboxymycobactin T (R=8 carbon, final carbon is carboxyl group) [periplasm] + H+ [cytosol]

86. Carboxymycobactin secretion  to extracellular
   Carboxymycobactin T (R=8 carbon, final carbon is carboxyl group) [periplasm] + H+ [periplasm] -> Carboxymycobactin T (R=8 carbon, final carbon is carboxyl group) [extracellular space] + H+ [cytosol]

87. CMP transport inout via proton symport
   CMP [extracellular space] + H+ [extracellular space] -> CMP [cytosol] + H+ [cytosol]
   MetaNetX MNXR96805

88. CO2 transporter via diffusion
   CO2 [extracellular space] <-> CO2 [cytosol]
   Genes: none (spontaneous)
   MetaNetX MNXR96810

89. CO2 transport via diffusion (extracellular to periplasm)
   CO2 [extracellular space] <-> CO2 [periplasm]
   Genes: none (spontaneous)
   MetaNetX MNXR96810

90. CO2 transporter via diffusion (periplasm)
   CO2 [periplasm] <-> CO2 [cytosol]
   Genes: none (spontaneous)
   MetaNetX MNXR96810

91. Creatine transport via diffusion  extracellular to periplasm
   Creatine cytosol [extracellular space] <-> Creatine cytosol [periplasm]

92. Creatine transport via proton symport  reversible  periplasm
   Creatine cytosol [periplasm] + H+ [periplasm] -> Creatine cytosol [cytosol] + H+ [cytosol]
   Genes: WP_179387494.1

93. Ubiquinol   cytochrome c reductase
   2 Ferricytochrome c C42H52FeN8O6S2 [cytosol] + 2 H+ [cytosol] + Ubiquinol-8 [cytosol] -> 2 Ferrocytochrome c C42H53FeN8O6S2 [cytosol] + 2 H+ [periplasm] + Ubiquinone-8 [cytosol]
   MetaNetX MNXR96964

94. L-cysteine transport via ABC system, EC 3.6.3.21
   ATP [cytosol] + L-Cysteine [extracellular space] + H2O [cytosol] -> ADP [cytosol] + L-Cysteine [cytosol] + H+ [cytosol] + Phosphate [cytosol]
   Genes: WP_005323288.1 or WP_179387560.1 or (WP_005323288.1 and WP_179387560.1)
   Rhea 29783, 29784; MetaNetX MNXR97025

95. L cysteine reversible transport via proton symport
   L-Cysteine [extracellular space] + H+ [extracellular space] -> L-Cysteine [cytosol] + H+ [cytosol]
   Genes: WP_179386302.1
   MetaNetX MNXR97027

96. L-cysteine transport via diffusion (extracellular to periplasm)
   L-Cysteine [extracellular space] <-> L-Cysteine [periplasm]
   Rhea 29655, 29656; MetaNetX MNXR97029

97. L-cysteine uptake via ABC system (periplasm), EC 3.6.3.21
   ATP [cytosol] + L-Cysteine [periplasm] + H2O [cytosol] -> ADP [cytosol] + L-Cysteine [cytosol] + H+ [cytosol] + Phosphate [cytosol]
   Genes: I6I74_RS04360 or WP_179387560.1
   Rhea 29783, 29784; MetaNetX MNXR97025

98. Menauinol oxidase  72 protons
   4 H+ [cytosol] + Menaquinol 7 C46H66O2 [cytosol] + 0.5 O2 [cytosol] -> H2O [cytosol] + 4 H+ [extracellular space] + Menaquinone 7 [cytosol]
   MetaNetX MNXR97038

99. Major Facilitator(MFS) TCDB:2.A.1.14.6
   Chloride [extracellular space] <-> Chloride [cytosol]
   Rhea 29823, 29824; MetaNetX MNXR96797

100. D-alanine transport via proton symport
   D-Alanine [extracellular space] + H+ [extracellular space] -> D-Alanine [cytosol] + H+ [cytosol]
   Genes: WP_179386672.1 or WP_179386904.1
   Rhea 28903, 28904; MetaNetX MNXR97135

101. Decanoate transport via diffusion (extracellular to periplasm)
   Decanoate (n-C10:0) [extracellular space] <-> Decanoate (n-C10:0) [periplasm]
   MetaNetX MNXR97181

102. Fatty-acid-CoA ligase (decanoate transport via vectoral Co-A coupling)
   ATP [cytosol] + CoA [cytosol] + Decanoate (n-C10:0) [periplasm] + H+ [periplasm] -> AMP [cytosol] + Decanoyl-CoA (n-C10:0CoA) [cytosol] + H+ [cytosol] + Diphosphate [cytosol]
   Genes: WP_179387323.1 or WP_179387324.1 or WP_179387326.1
   MetaNetX MNXR99142

103. Fatty acid (dodecanoate) transport via facilitated irreversible diffusion (extracellular to periplasm)
   Dodecanoate (n-C12:0) [extracellular space] -> Dodecanoate (n-C12:0) [periplasm]
   MetaNetX MNXR97211

104. Dodecanoate transport via proton symport
   Dodecanoate (n-C12:0) [periplasm] + H+ [periplasm] -> Dodecanoate (n-C12:0) [cytosol] + H+ [cytosol]
   MetaNetX MNXR97210

105. Fatty-acid-CoA ligase (dodecanoate transport via vectoral Co-A coupling)
   ATP [cytosol] + CoA [cytosol] + Dodecanoate (n-C12:0) [periplasm] + H+ [periplasm] -> AMP [cytosol] + Dodecanoyl-CoA (n-C12:0CoA) [cytosol] + H+ [cytosol] + Diphosphate [cytosol]
   Genes: WP_179387323.1 or WP_179387324.1 or WP_179387326.1
   MetaNetX MNXR99144

106. DHPt
   4,5-dihydroxy-2,3-pentanedione [cytosol] -> 4,5-dihydroxy-2,3-pentanedione [extracellular space]

107. Dipeptide transport via ABC system  ala asp
   Ala L asp L [extracellular space] + ATP [cytosol] + H2O [cytosol] -> ADP [cytosol] + Ala L asp L [cytosol] + H+ [cytosol] + Phosphate [cytosol]
   Genes: WP_179386317.1 or WP_179386885.1
   Rhea 37263, 37264; MetaNetX MNXR97467

108. Dipeptide transport via ABC system  gly glu
   ATP [cytosol] + Gly glu L [extracellular space] + H2O [cytosol] -> ADP [cytosol] + Gly glu L [cytosol] + H+ [cytosol] + Phosphate [cytosol]
   Genes: WP_179386317.1 or WP_179386885.1
   MetaNetX MNXR97468

109. Dipeptide transport via ABC system  met ala
   ATP [cytosol] + H2O [cytosol] + Met L ala L C8H16N2O3S [extracellular space] -> ADP [cytosol] + H+ [cytosol] + Met L ala L C8H16N2O3S [cytosol] + Phosphate [cytosol]
   Genes: WP_179386317.1 or WP_179386885.1
   MetaNetX MNXR97470

110. Dipeptide transport via ABC system  gly asp
   ATP [cytosol] + Gly asp L [extracellular space] + H2O [cytosol] -> ADP [cytosol] + Gly asp L [cytosol] + H+ [cytosol] + Phosphate [cytosol]
   Genes: WP_179386317.1 or WP_179386885.1
   MetaNetX MNXR142734

111. Dipeptide transport via ABC system  gly pro L
   ATP [cytosol] + Gly pro L [extracellular space] + H2O [cytosol] -> ADP [cytosol] + Gly pro L [cytosol] + H+ [cytosol] + Phosphate [cytosol]
   Genes: WP_179386317.1 or WP_179386885.1
   MetaNetX MNXR97472

112. Dipeptide transport via ABC system  cgly
   ATP [cytosol] + Cys Gly [extracellular space] + H2O [cytosol] -> ADP [cytosol] + Cys Gly [cytosol] + H+ [cytosol] + Phosphate [cytosol]
   Genes: WP_179386317.1 or WP_179386885.1
   MetaNetX MNXR96656

113. Dipeptide transport via ABC system  ala glu
   Ala L glu L [extracellular space] + ATP [cytosol] + H2O [cytosol] -> ADP [cytosol] + Ala L glu L [cytosol] + H+ [cytosol] + Phosphate [cytosol]
   Genes: WP_179386317.1 or WP_179386885.1
   MetaNetX MNXR97474

114. Dipeptide transport via ABC system  gly asn
   ATP [cytosol] + Gly asn L [extracellular space] + H2O [cytosol] -> ADP [cytosol] + Gly asn L [cytosol] + H+ [cytosol] + Phosphate [cytosol]
   Genes: WP_179386317.1 or WP_179386885.1
   MetaNetX MNXR97479

115. N N bis 3 5 dinitrotolyl  amine extrusion pump
   N N bis 3 5 dinitrotolyl amine [cytosol] + H+ [periplasm] -> N N bis 3 5 dinitrotolyl amine [extracellular space] + H+ [cytosol]

116. Deoxyribose transport via ABC system
   ATP [cytosol] + Deoxyribose [extracellular space] + H2O [cytosol] -> ADP [cytosol] + Deoxyribose [cytosol] + H+ [cytosol] + Phosphate [cytosol]
   Genes: WP_150851164.1 and WP_179387468.1 and WP_179387471.1
   MetaNetX MNXR97782

117. 5-Deoxy-D-ribose transport by diffusion
   5'-deoxyribose [cytosol] -> 5'-deoxyribose [extracellular space]

Subsystem: Transport reactions